# Choline kinase alpha (Ethanolamine kinase 2, Etnk2, UniProt A0A096MIZ3)

Organism: not recorded

## Reactions catalysed
Choline => Phosphorylcholine